A logical model (Homo sapiens)

Compartments: Glioma (size 1)

Species
- EGF: symbol qual_EGF; KEGG hsa:1950; GeneID 1950; OMIM:131530; Ensembl ENSG00000138798; UniProt P01133 EGF; UniProt E7EVD2 EGF; hgnc HGNC:3229. Original Kegg Entry Description for “EGF, HOMG4, URG”: epidermal growth factor
- TGFA: symbol qual_TGFA; KEGG hsa:7039; GeneID 7039; OMIM:190170; Ensembl ENSG00000163235; UniProt P01135 TGFA; hgnc HGNC:11765. Original Kegg Entry Description for “TGFA, TFGA”: transforming growth factor, alpha
- PDGF: symbol qual_PDGF; KEGG hsa:5154; KEGG hsa:5155; GeneID 5154; GeneID 5155; OMIM:173430; OMIM:190040; Ensembl ENSG00000197461; Ensembl ENSG00000100311. Original Kegg Entry Description for “PDGFA, PDGF-A, PDGF1”: platelet-derived growth factor alpha polypeptide Description for “PDGFB, FLJ12858, PDGF2, SIS, SSV, c-sis”: platelet-derived growth factor beta polypeptide
- IGF1: symbol qual_IGF1; KEGG hsa:3479; GeneID 3479; OMIM:147440; Ensembl ENSG00000017427; UniProt P05019 IGF1; UniProt Q59GC5; UniProt Q5U743; UniProt E9PD02 IGF1. Original Kegg Entry Description for “IGF1, IGF-I, IGF1A, IGFI”: insulin-like growth factor 1 (somatomedin C)
- EGFR: symbol qual_EGFR; KEGG hsa:1956; GeneID 1956; OMIM:131550; Ensembl ENSG00000146648; UniProt P00533 EGFR; hgnc HGNC:3236; EC 2.7.10.1. Original Kegg Entry Description for “EGFR, ERBB, ERBB1, HER1, PIG61, mENA”: epidermal growth factor receptor
- PDGFR: symbol qual_PDGFR; KEGG hsa:5156; KEGG hsa:5159; GeneID 5156; GeneID 5159; OMIM:173490; OMIM:173410; Ensembl ENSG00000134853; Ensembl ENSG00000113721. Original Kegg Entry Description for “PDGFRA, CD140A, MGC74795, PDGFR2, RHEPDGFRA”: platelet-derived growth factor receptor, alpha polypeptide (EC:2.7.10.1) Description for “PDGFRB, CD140B, JTK12, PDGFR, PDGFR1”: platelet-derived growth factor receptor, beta polypeptide
- IGF1R: symbol qual_IGF1R; KEGG hsa:3480; GeneID 3480; OMIM:147370; Ensembl ENSG00000140443; UniProt P08069 IGF1R; hgnc HGNC:5465; EC 2.7.10.1. Original Kegg Entry Description for “IGF1R, CD221, IGFIR, IGFR, JTK13, MGC142170, MGC142172, MGC18216”: insulin-like growth factor 1 receptor
- CALM: symbol qual_CALM; KEGG hsa:163688; KEGG hsa:51806; KEGG hsa:801; KEGG hsa:805; KEGG hsa:808; KEGG hsa:810; GeneID 163688; GeneID 51806. Original Kegg Entry Description for “CALML6, CAGLP”: calmodulin-like 6 Description for “CALML5, CLSP”: calmodulin-like 5 Description for “CALM1, CALM2, CALM3, CALML2, CAMI, DD132, PHKD, caM”: calmodulin 1 (phosphorylase kinase, delta) (EC:2.7.11.19) Description for “CALM2, CALM1, CALM3, CAMII, FLJ99410, PHKD, PHKD2”: calmodulin 2 (phosphorylase kinase, delta) (EC:2.7.11.19) Description for “CALM3, CALM1, CALM2, PHKD, PHKD3”: calmodulin 3 (phosphorylase kinase, delta) (EC:2.7.11.19) Description for “CALML3, CLP”: calmodulin-like 3
- CAMK2: symbol qual_CAMK2; KEGG hsa:815; KEGG hsa:816; KEGG hsa:817; KEGG hsa:818; GeneID 815; GeneID 816; GeneID 817; GeneID 818. Original Kegg Entry Description for “CAMK2A, CAMKA, KIAA0968”: calcium/calmodulin-dependent protein kinase II alpha (EC:2.7.11.17) Description for “CAMK2B, CAM2, CAMK2, CAMKB, MGC29528”: calcium/calmodulin-dependent protein kinase II beta Description for “CAMK2D, CAMKD, DKFZp686G23119, DKFZp686I2288, MGC44911”: calcium/calmodulin-dependent protein kinase II delta (EC:2.7.11.17) Description for “CAMK2G, CAMK, CAMK-II, CAMKG, FLJ16043, MGC26678”: calcium/calmodulin-dependent protein kinase II gamma (EC:2.7.11.17)
- PRKC: symbol qual_PRKC; KEGG hsa:5578; KEGG hsa:5579; KEGG hsa:5582; GeneID 5578; GeneID 5579; GeneID 5582; OMIM:176960; OMIM:176970. Original Kegg Entry Description for “PRKCA, AAG6, MGC129900, MGC129901, PKC-alpha, PKCA, PRKACA”: protein kinase C, alpha Description for “PRKCB, MGC41878, PKC-beta, PKCB, PRKCB1, PRKCB2”: protein kinase C, beta Description for “PRKCG, MGC57564, PKC-gamma, PKCC, PKCG, SCA14”: protein kinase C, gamma (EC:2.7.11.13)
- SHC: symbol qual_SHC; KEGG hsa:25759; KEGG hsa:399694; KEGG hsa:53358; KEGG hsa:6464; GeneID 25759; GeneID 399694; GeneID 53358; GeneID 6464. Original Kegg Entry Description for “SHC2, SCK, SHCB, SLI”: SHC (Src homology 2 domain containing) transforming protein 2 Description for “SHC4, MGC34023, RaLP, SHCD”: SHC (Src homology 2 domain containing) family, member 4 Description for “SHC3, DKFZp686H1544, FLJ45325, N-Shc, NSHC, RAI, SHCC”: SHC (Src homology 2 domain containing) transforming protein 3 Description for “SHC1, FLJ26504, SHC, SHCA”: SHC (Src homology 2 domain containing) transforming protein 1
- GRB2: symbol qual_GRB2; KEGG hsa:2885; GeneID 2885; OMIM:108355; Ensembl ENSG00000177885; UniProt P62993 GRB2; UniProt B0LPF3; hgnc HGNC:4566. Original Kegg Entry Description for “GRB2, ASH, EGFRBP-GRB2, Grb3-3, MST084, MSTP084, NCKAP2”: growth factor receptor-bound protein 2
- SOS: symbol qual_SOS; KEGG hsa:6654; KEGG hsa:6655; GeneID 6654; GeneID 6655; OMIM:182530; OMIM:601247; Ensembl ENSG00000115904; Ensembl ENSG00000100485. Original Kegg Entry Description for “SOS1, GF1, GGF1, GINGF, HGF, NS4”: son of sevenless homolog 1 (Drosophila) Description for “SOS2, FLJ25596”: son of sevenless homolog 2 (Drosophila)
- BRAF: symbol qual_BRAF; KEGG hsa:369; KEGG hsa:5894; KEGG hsa:673; GeneID 369; GeneID 5894; GeneID 673; OMIM:311010; OMIM:164760. Original Kegg Entry Description for “ARAF, A-RAF, ARAF1, PKS2, RAFA1”: v-raf murine sarcoma 3611 viral oncogene homolog (EC:2.7.11.1) Description for “RAF1, CRAF, NS5, Raf-1, c-Raf”: v-raf-1 murine leukemia viral oncogene homolog 1 Description for “BRAF, B-RAF1, BRAF1, FLJ95109, MGC126806, MGC138284, NS7, RAFB1”: v-raf murine sarcoma viral oncogene homolog B1 (EC:2.7.11.1)
- MAP2K: symbol qual_MAP2K; KEGG hsa:5604; KEGG hsa:5605; GeneID 5604; GeneID 5605; OMIM:176872; OMIM:601263; Ensembl ENSG00000169032; Ensembl ENSG00000126934. Original Kegg Entry Description for “MAP2K1, MAPKK1, MEK1, MKK1, PRKMK1”: mitogen-activated protein kinase kinase 1 (EC:2.7.12.2) Description for “MAP2K2, FLJ26075, MAPKK2, MEK2, MKK2, PRKMK2”: mitogen-activated protein kinase kinase 2 (EC:2.7.12.2)
- MAPK: symbol qual_MAPK; KEGG hsa:5594; KEGG hsa:5595; GeneID 5594; GeneID 5595; OMIM:176948; OMIM:601795; Ensembl ENSG00000100030; Ensembl ENSG00000102882. Original Kegg Entry Description for “MAPK1, ERK, ERK2, ERT1, MAPK2, P42MAPK, PRKM1, PRKM2, p38, p40, p41, p41mapk”: mitogen-activated protein kinase 1 Description for “MAPK3, ERK-1, ERK1, ERT2, HS44KDAP, HUMKER1A, MGC20180, P44ERK1, P44MAPK, PRKM3, p44-ERK1, p44-MAPK”: mitogen-activated protein kinase 3
- PIK3: symbol qual_PIK3; KEGG hsa:23533; KEGG hsa:5290; KEGG hsa:5291; KEGG hsa:5293; KEGG hsa:5294; KEGG hsa:5295; KEGG hsa:5296; KEGG hsa:8503. Original Kegg Entry Description for “PIK3R5, F730038I15Rik, FLJ26116, FOAP-2, P101-PI3K, p101”: phosphoinositide-3-kinase, regulatory subunit 5 Description for “PIK3CA, MGC142161, MGC142163, PI3K, p110-alpha”: phosphoinositide-3-kinase, catalytic, alpha polypeptide Description for “PIK3CB, DKFZp779K1237, MGC133043, P110BETA, PI3K, PI3KBETA, PIK3C1”: phosphoinositide-3-kinase, catalytic, beta polypeptide (EC:2.7.1.153) Description for “PIK3CD, P110DELTA, PI3K, p110D”: phosphoinositide-3-kinase, catalytic, delta polypeptide (EC:2.7.1.153) Description for “PIK3CG, PI3CG, PI3K, PI3Kgamma, PIK3”: p
- AKT: symbol qual_AKT; KEGG hsa:10000; KEGG hsa:207; KEGG hsa:208; GeneID 10000; GeneID 207; GeneID 208; OMIM:611223; OMIM:164730. Original Kegg Entry Description for “AKT3, DKFZp434N0250, PKB-GAMMA, PKBG, PRKBG, RAC-PK-gamma, RAC-gamma, STK-2”: v-akt murine thymoma viral oncogene homolog 3 (protein kinase B, gamma) (EC:2.7.11.1) Description for “AKT1, AKT, MGC99656, PKB, PKB-ALPHA, PRKBA, RAC, RAC-ALPHA”: v-akt murine thymoma viral oncogene homolog 1 Description for “AKT2, PKBB, PKBBETA, PRKBB, RAC-BETA”: v-akt murine thymoma viral oncogene homolog 2
- PTEN: symbol qual_PTEN; KEGG hsa:5728; GeneID 5728; OMIM:601728; Ensembl ENSG00000171862; UniProt P60484 PTEN; UniProt F6KD01; hgnc HGNC:9588; EC 3.1.3.67. Original Kegg Entry Description for “PTEN, 10q23del, BZS, DEC, GLM2, MGC11227, MHAM, MMAC1, PTEN1, TEP1”: phosphatase and tensin homolog
- MTOR: symbol qual_MTOR; KEGG hsa:2475; GeneID 2475; OMIM:601231; Ensembl ENSG00000198793; UniProt P42345 MTOR; hgnc HGNC:3942; EC 2.7.11.1. Original Kegg Entry Description for “MTOR, FLJ44809, FRAP, FRAP1, FRAP2, RAFT1, RAPT1”: mechanistic target of rapamycin (serine/threonine kinase) (EC:2.7.11.1)
- MDM2: symbol qual_MDM2; KEGG hsa:4193; GeneID 4193; OMIM:164785; Ensembl ENSG00000135679; UniProt Q00987 MDM2; hgnc HGNC:6973; EC 6.3.2.19. Original Kegg Entry Description for “MDM2, HDMX, MGC5370, MGC71221, hdm2”: Mdm2 p53 binding protein homolog (mouse)
- CDKN2A: symbol qual_CDKN2A; KEGG hsa:1029; GeneID 1029; OMIM:600160; Ensembl ENSG00000147889; UniProt P42771 CDKN2A; UniProt Q8N726 CDKN2A; UniProt A5X2G7 CDKN2A; UniProt G3XAG3 CDKN2A. Original Kegg Entry Description for “CDKN2A, ARF, CDK4I, CDKN2, CMM2, INK4, INK4A, MLM, MTS-1, MTS1, P14, P14ARF, P16, P16-INK4A, P16INK4, P16INK4A, P19, P19ARF, TP16”: cyclin-dependent kinase inhibitor 2A (melanoma, p16, inhibits CDK4)
- TP53: symbol qual_TP53; KEGG hsa:7157; GeneID 7157; OMIM:191170; Ensembl ENSG00000141510; UniProt P04637 TP53; UniProt Q53GA5; hgnc HGNC:11998. Original Kegg Entry Description for “TP53, FLJ92943, LFS1, P53, TRP53”: tumor protein p53
- CCND1: symbol qual_CCND1; KEGG hsa:595; GeneID 595; OMIM:168461; Ensembl ENSG00000110092; UniProt P24385 CCND1; UniProt Q6FI00; hgnc HGNC:1582. Original Kegg Entry Description for “CCND1, BCL1, D11S287E, PRAD1, U21B31”: cyclin D1
- CDK: symbol qual_CDK; KEGG hsa:1019; KEGG hsa:1021; GeneID 1019; GeneID 1021; OMIM:123829; OMIM:603368; Ensembl ENSG00000135446; Ensembl ENSG00000105810. Original Kegg Entry Description for “CDK4, CMM3, MGC14458, PSK-J3”: cyclin-dependent kinase 4 Description for “CDK6, MGC59692, PLSTIRE”: cyclin-dependent kinase 6 (EC:2.7.11.22)
- RB1: symbol qual_RB1; KEGG hsa:5925; GeneID 5925; OMIM:614041; Ensembl ENSG00000139687; UniProt P06400 RB1; hgnc HGNC:9884. Original Kegg Entry Description for “RB1, OSRC, RB, p105-Rb, pRb, pp110”: retinoblastoma 1
- E2F: symbol qual_E2F; KEGG hsa:1869; KEGG hsa:1870; KEGG hsa:1871; GeneID 1869; GeneID 1870; GeneID 1871; OMIM:189971; OMIM:600426. Original Kegg Entry Description for “E2F1, E2F-1, RBAP1, RBBP3, RBP3”: E2F transcription factor 1 Description for “E2F2, E2F-2”: E2F transcription factor 2 Description for “E2F3, DKFZp686C18211, E2F-3, KIAA0075, MGC104598”: E2F transcription factor 3
- PLCG: symbol qual_PLCG; KEGG hsa:5335; KEGG hsa:5336; GeneID 5335; GeneID 5336; OMIM:172420; OMIM:600220; Ensembl ENSG00000124181; Ensembl ENSG00000197943. Original Kegg Entry Description for “PLCG1, NCKAP3, PLC-II, PLC1, PLC148, PLCgamma1”: phospholipase C, gamma 1 (EC:3.1.4.11) Description for “PLCG2”: phospholipase C, gamma 2 (phosphatidylinositol-specific) (EC:3.1.4.11)
- NRAS: symbol qual_NRAS; KEGG hsa:3265; KEGG hsa:3845; KEGG hsa:4893; GeneID 3265; GeneID 3845; GeneID 4893; OMIM:190020; OMIM:190070. Original Kegg Entry Description for “HRAS, C-BAS/HAS, C-H-RAS, C-HA-RAS1, CTLO, H-RASIDX, HAMSV, HRAS1, K-RAS, N-RAS, RASH1”: v-Ha-ras Harvey rat sarcoma viral oncogene homolog Description for “KRAS, C-K-RAS, K-RAS2A, K-RAS2B, K-RAS4A, K-RAS4B, KI-RAS, KRAS1, KRAS2, NS, NS3, RASK2”: v-Ki-ras2 Kirsten rat sarcoma viral oncogene homolog Description for “NRAS, ALPS4, N-ras, NRAS1, NS6”: neuroblastoma RAS viral (v-ras) oncogene homolog
- CDKN1A: symbol qual_CDKN1A; KEGG hsa:1026; GeneID 1026; OMIM:116899; Ensembl ENSG00000124762; UniProt P38936 CDKN1A; UniProt Q6FI05 CDKN1A; hgnc HGNC:1784. Original Kegg Entry Description for “CDKN1A, CAP20, CDKN1, CIP1, MDA-6, P21, SDI1, WAF1, p21CIP1”: cyclin-dependent kinase inhibitor 1A (p21, Cip1)
- PIK3CG: symbol qual_PIK3CG; KEGG hsa:5290; KEGG hsa:5291; KEGG hsa:5293; KEGG hsa:5294; KEGG hsa:5594; KEGG hsa:5595; GeneID 5290; GeneID 5291. Original Kegg Entry Description for “PIK3CA, MGC142161, MGC142163, PI3K, p110-alpha”: phosphoinositide-3-kinase, catalytic, alpha polypeptide Description for “PIK3CB, DKFZp779K1237, MGC133043, P110BETA, PI3K, PI3KBETA, PIK3C1”: phosphoinositide-3-kinase, catalytic, beta polypeptide (EC:2.7.1.153) Description for “PIK3CD, P110DELTA, PI3K, p110D”: phosphoinositide-3-kinase, catalytic, delta polypeptide (EC:2.7.1.153) Description for “PIK3CG, PI3CG, PI3K, PI3Kgamma, PIK3”: phosphoinositide-3-kinase, catalytic, gamma polypeptide Description for “MAPK1, ERK, ERK2, ERT1, MAPK2, P42MAPK, PRKM1, PRKM2
- Cytokine-cytokine receptor interaction: symbol qual_Cytokinecytokine_receptor_interaction; KEGG hsa04060. Original Kegg Entry Cytokine-cytokine receptor interaction - Homo sapiens (human)
- ErbB signaling pathway: symbol qual_ErbB_signaling_pathway; KEGG hsa04012. Original Kegg Entry ErbB signaling pathway - Homo sapiens (human)
- Calcium signaling pathway: symbol qual_Calcium_signaling_pathway; KEGG hsa04020; GO:0019722. Original Kegg Entry Calcium signaling pathway - Homo sapiens (human)
- p53 signaling pathway: symbol qual_p53_signaling_pathway; KEGG hsa04115. Original Kegg Entry p53 signaling pathway - Homo sapiens (human)
- MAPK signaling pathway: symbol qual_MAPK_signaling_pathway; KEGG hsa04010. Original Kegg Entry MAPK signaling pathway - Homo sapiens (human)
- mTOR signaling pathway: symbol qual_mTOR_signaling_pathway; KEGG hsa04150. Original Kegg Entry mTOR signaling pathway - Homo sapiens (human)
- Cell cycle: symbol qual_Cell_cycle; KEGG hsa04110; GO:0000278. Original Kegg Entry Cell cycle - Homo sapiens (human)
- Ins(1,4,5)P3: symbol qual_Ins145P3; KEGG C01245; CHEBI:16595. Original Kegg Entry Ins(1,4,5)P3 All given names: D-myo-Inositol 1,4,5-trisphosphate 1D-myo-Inositol 1,4,5-trisphosphate Inositol 1,4,5-trisphosphate Ins(1,4,5)P3 Formula: C6H15O15P3
- Ca2+: symbol qual_Ca2; KEGG C00076; CHEBI:29108. Original Kegg Entry Calcium ion All given names: Calcium cation Ca2+ Calcium(2+) Calcium ion Formula: Ca
- Diglyceride: symbol qual_Diglyceride; KEGG C00165; CHEBI:18035. Original Kegg Entry Diglyceride All given names: Diacylglycerol Diglyceride Formula: C5H6O5R2
- Phosphatidylinositol-3,4,5-trisphosphate: symbol qual_Phosphatidylinositol345trisphosphate; KEGG C05981; CHEBI:16618. Original Kegg Entry 1,2-Diacyl-sn-glycero-3-phospho-(1'-myo-inositol-3',4',5'-bisphosphate) All given names: Phosphatidylinositol-3,4,5-trisphosphate 1-Phosphatidyl-1D-myo-inositol 3,4,5-trisphosphate 1,2-Diacyl-sn-glycero-3-phospho-(1'-myo-inositol-3',4',5'-bisphosphate) Formula: C11H20O22P4R2
- undefined: symbol qual_undefined; KEGG hsa:595; KEGG hsa:1019; KEGG hsa:1021. Original Kegg Entry This species is a group, consisting of 2 components: CCND1 CDK

Logical rules
- EGFR: 
   inputs: EGF (activates)
- EGFR: 
   inputs: TGFA (activates)
- PDGFR: 
   inputs: PDGF (activates)
- IGF1R: 
   inputs: IGF1 (activates)
- EGFR: 
   inputs: EGF (activates)
- EGFR: 
   inputs: TGFA (activates)
- PDGFR: 
   inputs: PDGF (activates)
- IGF1R: 
   inputs: IGF1 (activates)
- Ins(1,4,5)P3: 
   inputs: PLCG (activates)
- CALM: 
   inputs: Ca2+ (activates)
- CAMK2: 
   inputs: CALM (activates)
- PRKC: 
   inputs: Ca2+ (activates)
- Diglyceride: 
   inputs: PLCG (activates)
- PRKC: 
   inputs: Diglyceride (activates)
- GRB2: 
   inputs: SHC (activates)
- SOS: 
   inputs: GRB2 (activates)
- NRAS: 
   inputs: SOS (activates)
- NRAS: 
   inputs: PRKC (activates)
- BRAF: 
   inputs: NRAS (activates)
- PIK3: 
   inputs: NRAS (activates)
- Phosphatidylinositol-3,4,5-trisphosphate: 
   inputs: PIK3 (activates)
- AKT: 
   inputs: Phosphatidylinositol-3,4,5-trisphosphate (activates)
- PLCG: 
   inputs: Ins(1,4,5)P3 (activates)
- CALM: 
   inputs: Ca2+ (activates)
- CAMK2: 
   inputs: CALM (activates)
- PRKC: 
   inputs: Ca2+ (activates)
- Diglyceride: 
   inputs: PLCG (activates)
- PRKC: 
   inputs: Diglyceride (activates)
- GRB2: 
   inputs: SHC (activates)
- SOS: 
   inputs: GRB2 (activates)
- NRAS: 
   inputs: SOS (activates)
- BRAF: 
   inputs: NRAS (activates)
- PIK3: 
   inputs: NRAS (activates)
- NRAS: 
   inputs: PRKC (activates)
- MAP2K: 
   inputs: BRAF (activates)
- MAPK: 
   inputs: MAP2K (activates)
- MTOR: 
   inputs: AKT (activates)
- RB1: 
   inputs: undefined (activates)
- MAP2K: 
   inputs: BRAF (activates)
- PIK3CG: 
   inputs: MAP2K (activates)
- MTOR: 
   inputs: AKT (activates)
- RB1: 
   inputs: undefined (activates)
- TP53: 
   inputs: MDM2 (inhibits)
- Phosphatidylinositol-3,4,5-trisphosphate: 
   inputs: PTEN (regulates)
- MDM2: 
   inputs: CDKN2A (regulates)
- undefined: 
   inputs: CDKN2A (regulates)
- Phosphatidylinositol-3,4,5-trisphosphate: 
   inputs: PTEN (regulates)
- NRAS: 
   inputs: CAMK2 (activates)
- NRAS: 
   inputs: CAMK2 (activates)
- E2F: 
   inputs: RB1 (regulates)
- E2F: 
   inputs: RB1 (regulates)
- PLCG: 
   inputs: EGFR (activates)
- PLCG: 
   inputs: PDGFR (activates)
- PLCG: 
   inputs: IGF1R (activates)
- SHC: 
   inputs: EGFR (activates)
- SHC: 
   inputs: PDGFR (activates)
- SHC: 
   inputs: IGF1R (activates)
- PLCG: 
   inputs: EGFR (activates)
- PLCG: 
   inputs: PDGFR (activates)
- PLCG: 
   inputs: IGF1R (activates)
- SHC: 
   inputs: EGFR (activates)
- SHC: 
   inputs: PDGFR (activates)
- SHC: 
   inputs: IGF1R (activates)
- PIK3: 
   inputs: EGFR (activates)
- PIK3: 
   inputs: PDGFR (activates)
- PIK3: 
   inputs: IGF1R (activates)
- PIK3: 
   inputs: EGFR (activates)
- PIK3: 
   inputs: PDGFR (activates)
- PIK3: 
   inputs: IGF1R (activates)
- undefined: 
   inputs: CDKN1A (inhibits)
- CDKN1A: 
   inputs: TP53 (activates)

This is Glioma (SBML model, repository biomodels-net/path2models).

Organism: Homo sapiens
Annotated as: KEGG hsa05214

Model of “Glioma” in “Homo sapiens (human)”
Gliomas are the most common of the primary brain tumors and account for more than 40% of all central nervous system neoplasms. Gliomas include tumours that are composed predominantly of astrocytes (astrocytomas), oligodendrocytes (oligodendrogliomas), mixtures of various glial cells (for example,oligoastrocytomas) and ependymal cells (ependymomas). The most malignant form of infiltrating astrocytoma - glioblastoma multiforme (GBM) - is one of the most aggressive human cancers. GBM may develop de novo (primary glioblastoma) or by progression from low-grade or anaplastic astrocytoma (secondary glioblastoma). Primary glioblastomas develop in older patients and typically show genetic alterations (EGFR amplification, p16/INK4a deletion, and PTEN mutations) at frequencies of 24-34%. Secondary glioblastomas develop in younger patients and frequently show overexpression of PDGF and CDK4 as well as p53 mutations (65%) and loss of Rb playing major roles in such transformations. Loss of PTEN has been implicated in both pathways, although it is much more common in the pathogenesis of primary GBM.
Original Entry
KGML comment: “Creation date: May 13, 2010 13:40:00 +0900 (GMT+09:00)”
KGML version was: 0.71